Curated chemical-gene interactions, Comparative Toxicogenomics Database
Organism: Homo sapiens

The compound results in decreased activity of protein:
- KCNH2 (PMID 28551711)

Compound: lifibrate (MeSH C100041)
